Automatic matches of the figure's words to Homo sapiens gene names (unchecked): MAPK9, MAPK11, MAPK8, MAPK3, MAPK12, MAPK13, MAPK1, MAPK10, MAPK14, UPP1

Caption: A schematic model of the anticancer mechanism of physalin B in HCT116 cells. Physalin B induces mito-ROS generation resulting in UPP inhibition and incomplete non-canonical autophagy response. Autophagosome/lysosome fusion is blocked due to the inhibition of functions of microtubules and F-actin microfilaments, leading to autophagy substrates accumulation which accelerates apoptosis. Besides, MAPK pathways are sustainedly activated and partially mediate autophagy response and apoptosis in physalin B-treated cells.
Paper: Physalin B not only inhibits the ubiquitin-proteasome pathway but also induces incomplete autophagic response in human colon cancer cells in vitro. Yi-ming Ma, et al. Acta Pharmacol Sin. 2015 Apr;36(4):517-527. PMC4387302, Figure 6
Pathway figure: Schematic model of the anticancer mechanism of physalin B in HCT116 cells
